Ethanol upregulates TNFA in Kupffle cells via the activation of multiple pathways Ethanol administration activates the TLR4 pathway, ROS production and complement activation to increase the expression of TNFA
Targeting inflammation for the treatment of alcoholic liver disease,. Ming-Jiang Xu, et al. Pharmacol Ther. ;180:77-89. PMC5677537, Fig. 1

Ethanol upregulates TNF-α in Kupffle cells via the activation of multiple pathways Ethanol administration activates the TLR4 pathway, ROS production and complement activation to increase the expression of TNF-α. First, alcohol uptake increases intestine permeability and induces gut bacterial overgrowth. LPS from the intestinal bacteria will translocate into the liver via the portal vein and activates the TLR4 pathway. Upon activation, TLR4 will dimerize and recruit complicated adaptor proteins to initiateMyD88 dependent and independent pathways. A MyD88 dependent pathway mediates the activation of NF-κB, which transactivates the Tnfa gene transcription. A MyD88 independent pathway activates another transcription factor IRF3 to increase the transcription of Tnfa gene transcription. Moreover, the TLR4 signal also activates ERK and p38 MAPK pathways through multiple signal cascades. Activation of ERK increases the activity of EGR-1, an important transcription factor to enhance the expression of Tnfa gene. The p38 signal pathway contributes to the Egr-1 mRNA stabilization in the presence of ethanol, which also increases TNF-α protein production. Second, ethanol treatment increases the ROS production from NADPH oxidase, which may enhance the ERK and p38 pathways. Finally, the C3 and C5 complements are also activated in ethanol-fed mice. The C3aR and C5aR mediated signals increase the Tnfa mRNA through yet unknown mechanisms.

Text mining of the figure suggests these Homo sapiens genes: TLR4, C3, C5, TBK1, TRAF6, IRF3, EGR1, TIRAP, MYD88, IRAK1
